Category: Metallothionein superfamily, Type 1
Organism: Homo sapiens
Source: UniProt family, family

Members (14):
1. MT1A, MT1B, MT1DP, MT1E, MT1F, MT1G, MT1H, MT1HL1, MT1L, MT1M, MT1X, MT2A, MT3, MT4